RHEA:30771: guanosine + H2O = guanine + D-ribose

Participants:
- guanosine: CHEBI:16750; formula C10H13N5O5, charge 0; SMILES Nc1nc2c(ncn2[C@@H]2O[C@H](CO)[C@@H](O)[C@H]2O)c(=O)[nH]1
- H2O [water]: CHEBI:15377; formula H2O, charge 0; SMILES O
- guanine: CHEBI:16235; formula C5H5N5O, charge 0; SMILES Nc1nc2[nH]cnc2c(=O)[nH]1
- D-ribose [D-ribofuranose]: CHEBI:47013; formula C5H10O5, charge 0; SMILES OC[C@H]1OC(O)[C@H](O)[C@@H]1O
Reaction SMILES (left to right): NC1=NC2=C(N=CN2[C@@H]2O[C@H](CO)[C@@H](O)[C@H]2O)C(=O)N1.[H]O[H]>>NC1=NC2=C(N=CN2)C(=O)N1.OC[C@H]1OC(O)[C@H](O)[C@@H]1O
Status: approved, chemically balanced.
Gene Ontology function: GO:0008477 purine nucleosidase activity
Cross-references: MetaCyc RXN0-366; KEGG R01677
Specific form of: a purine D-ribonucleoside + H2O = a purine nucleobase + D-ribose (RHEA:23344)

Enzymes curated in Swiss-Prot (1 proteins, 1 organisms):
- Caenorhabditis elegans: Y43F8C.13, Nucleoside hydrolase (Q9XWN7; experimental; PMID:12777783, PMID:28218438)

Literature: PMID:11854281
